Pathway figure: HemQ: an iron-coproporphyrin oxidative decarboxylase for protoheme synthesis in Firmicutes and Actinobacteria
Paper: HemQ: an iron-coproporphyrin oxidative decarboxylase for protoheme synthesis in Firmicutes and Actinobacteria. Harry A. Dailey, et al. Arch Biochem Biophys. ;574:27-35. PMC4414794, F1

Caption: Abbreviations are: succCoA, succinyl-coenzyme A; Glut-tRNA, glutamyl-tRNA; ALA, 5-aminolevulinic acid; PBG, porphobilinogen; HMB, hydroxymethylbilane; URO’GEN, uroporphyrinogen; COPRO’GEN, coproporphyrinogen; COPRO, coproporphyrinogen III; COPROHEME, iron coproporphyrin III PROTO’GEN, protoporphyrinogen IX; and PROTO, protoporphyrin IX. In the classic pathway (red box) the conversion of coproporphyrinogen to protoporphyrinogen is catalyzed under aerobic conditions by HemF and anaerobically by HemN. Conversion of protoporphyrinogen to protoporphyrin may be catalyzed aerobically by HemY and anaerobically by respiratory chain linked HemG or HemJ. In the alternate pathway (purple box) uroporphyrinogen is converted to siroheme and that may be converted to protoheme (see and text). In the HemQ pathway (orange box) HemY and HemH differ for the similarly annotated enzymes in the classical pathway in that HemY catalyzes the oxidation of coproporphyrinogen to coproporphyrin and HemH inserts iron into coproporphyrin to make coproheme.
